Pathway: D-alanine biosynthesis
Organism: Fusobacterium nucleatum subsp. nucleatum (strain ATCC 25586 / DSM 15643 / BCRC 10681 / CIP 101130 / JCM 8532 / KCTC 2640 / LMG 13131 / VPI 4355)

Class: Amino-acid biosynthesis

Sub-pathway: D-alanine from L-alanine
Step 1 of 1: Alanine racemase, gene alr (FN0406), UniProt Q8RGA2, EC 5.1.1.1
  L-alanine = D-alanine [RHEA:20249]
  Cofactors: pyridoxal 5'-phosphate
  Evidence for the pathway: by sequence model
